A compound

## Properties
Formula: C20H12ClNO2
Exact mass: 333.0557
Mol weight: 333.7678

The compound described above: 3-[(2-Chlorobenzylidene)amino]-6H-dibenzo[b,d]pyran-6-one
KEGG compound C14951

## Cross-references
PubChem: 17395949
ChEBI: 79475
NIKKAJI: J2.790.782B
